A KEGG ortholog group

Pathways
- Lysosome (map04142)

Diseases
- Neuronal ceroid lipofuscinosis (H00149)

Functional classification
- KEGG Orthology (KO) > Brite Hierarchies > Protein families: genetic information processing > Membrane trafficking
- Membrane trafficking > Endoplasmic reticulum (ER) - Golgi transport > Others > Others

Name of this ortholog: ceroid-lipofuscinosis neuronal protein 8
KEGG ortholog K12360
Symbol: CLN8

Genes in model organisms
- Homo sapiens (human): CLN8
- Mus musculus (house mouse): Cln8
- Rattus norvegicus (rat): Cln8
- Danio rerio (zebrafish): cln8

References
- Ranta S et al. The neuronal ceroid lipofuscinoses in human EPMR and mnd mutant mice are associated with mutations in CLN8. Nat Genet 23:233-6 (1999) doi:10.1038/13868
- Vantaggiato C et al. A novel CLN8 mutation in late-infantile-onset neuronal ceroid lipofuscinosis (LINCL) reveals aspects of CLN8 neurobiological function. Hum Mutat 30:1104-16 (2009) doi:10.1002/humu.21012
